Reaction: D-Galactose (MNXM1364488) + Keratan sulfate I, degradation product 36 (MNXM8802) = Keratan sulfate I, degradation product 35 (MNXM8801) + H2O (WATER)
Not balanced or not checked.
Compounds:
- D-Galactose (MNXM1364488; biggM:gal), C6H12O6, charge 0, SMILES OC[C@H]1O[C@H](O)[C@H](O)[C@@H](O)[C@H]1O
- Keratan sulfate I, degradation product 36 (MNXM8802; biggM:ksi_deg36)
- Keratan sulfate I, degradation product 35 (MNXM8801; biggM:ksi_deg35)
- H2O (WATER; mnx:WATER), H2O, charge 0, SMILES [H]O[H]

The same reaction in each source database:
- BiGG: D-Galactose + Keratan sulfate I, degradation product 36 = H2O H2O + Keratan sulfate I, degradation product 35

Names: Beta-galactosidase, lysosomal

Source identifiers: BiGG GALASE13ly
MetaNetX MNXR99937
